MNXR193087: carnosic acid synthase

Reaction: pisiferate (MNXM100790) + 3 an oxidized flavin (MNXM729100) + 4 H2O (WATER) = ferruginol (MNXM53319) + 3 a reduced flavin (MNXM728238) + 3 O2 (MNXM735438)
Not balanced or not checked.
Compounds:
- pisiferate (MNXM100790; chebi:167487), C20H27O3, charge -1, SMILES CC(C)C1=CC2=C(C=C1O)[C@@]1(C(=O)[O-])CCCC(C)(C)[C@@H]1CC2
- an oxidized flavin (MNXM729100; chebi:60531), C12H8N4O2*, charge -1, SMILES [*]N1C2=CC(C)=C(C)C=C2N=C2C(=O)[N-]C(=O)N=C21
- H2O (WATER; mnx:WATER), H2O, charge 0, SMILES [H]O[H]
- ferruginol (MNXM53319; chebi:78274), C20H30O, charge 0, SMILES CC(C)C1=C(O)C=C2C(=C1)CC[C@H]1C(C)(C)CCC[C@]21C
- a reduced flavin (MNXM728238; chebi:62787), C12H11N4O2*, charge 0, SMILES [*]N1C2=CC(C)=C(C)C=C2NC2=C1NC(=O)NC2=O
- O2 (MNXM735438; chebi:15379), O2, charge 0, SMILES O=O
EC numbers: 1.14.14.61 (carnosic acid synthase)

The same reaction in each source database:
- MetaCyc RXN-21385: ferruginol + 3 a reduced [NADPH-hemoprotein reductase] + 3 dioxygen => 11-hydroxyabieta-8,11,13-trien-20-oate + 3 an oxidized [NADPH-hemoprotein reductase] + 4 H2O + H+
